Tetrachlorodibenzodioxin (part 14 of 41)
Mus musculus, Comparative Toxicogenomics Database, MeSH D013749

- Tetrachlorodibenzodioxin promotes the reaction [AHR protein binds to RHOQ gene] (PMID 20819909)
- Tetrachlorodibenzodioxin promotes the reaction [AHR protein binds to RHOX10 promoter] (PMID 19654925)
- Tetrachlorodibenzodioxin promotes the reaction [AHR protein binds to RHOX11 promoter] (PMID 19654925)
- Tetrachlorodibenzodioxin promotes the reaction [AHR protein binds to RHOX9 promoter] (PMID 19654925)
- Tetrachlorodibenzodioxin promotes the reaction [AHR protein binds to RIMS3 promoter] (PMID 19654925)
- Tetrachlorodibenzodioxin promotes the reaction [AHR protein binds to RIN1 promoter] (PMID 19654925)
- Tetrachlorodibenzodioxin promotes the reaction [AHR protein binds to RING1 promoter] (PMID 19654925)
- Tetrachlorodibenzodioxin promotes the reaction [AHR protein binds to RLBP1 promoter] (PMID 19654925)
- Tetrachlorodibenzodioxin promotes the reaction [AHR protein binds to RNF144A promoter] (PMID 19654925)
- Tetrachlorodibenzodioxin promotes the reaction [AHR protein binds to RNF144B promoter] (PMID 19654925)
- Tetrachlorodibenzodioxin promotes the reaction [AHR protein binds to RNF168 promoter] (PMID 19654925)
- Tetrachlorodibenzodioxin promotes the reaction [AHR protein binds to RNF43 promoter] (PMID 19654925)
- Tetrachlorodibenzodioxin promotes the reaction [AHR protein binds to RNH1 promoter] (PMID 19654925)
- Tetrachlorodibenzodioxin promotes the reaction [AHR protein binds to RNPEPL1 promoter] (PMID 19654925)
- Tetrachlorodibenzodioxin promotes the reaction [AHR protein binds to RORC gene] (PMID 28213091)
- Tetrachlorodibenzodioxin promotes the reaction [AHR protein binds to RPA2 promoter] (PMID 19654925)
- Tetrachlorodibenzodioxin promotes the reaction [AHR protein binds to RPL22 promoter] (PMID 19654925)
- Tetrachlorodibenzodioxin promotes the reaction [AHR protein binds to RPL35 promoter] (PMID 19654925)
- Tetrachlorodibenzodioxin promotes the reaction [AHR protein binds to RPL39L promoter] (PMID 19654925)
- Tetrachlorodibenzodioxin promotes the reaction [AHR protein binds to RPL3 promoter] (PMID 19654925)
- Tetrachlorodibenzodioxin promotes the reaction [AHR protein binds to RPS27 promoter] (PMID 19654925)
- Tetrachlorodibenzodioxin promotes the reaction [AHR protein binds to RPS3 promoter] (PMID 19654925)
- Tetrachlorodibenzodioxin promotes the reaction [AHR protein binds to RRH promoter] (PMID 19654925)
- Tetrachlorodibenzodioxin promotes the reaction [AHR protein binds to RSRP1 promoter] (PMID 19654925)
- Tetrachlorodibenzodioxin promotes the reaction [AHR protein binds to RTL8C promoter] (PMID 19654925)
- Tetrachlorodibenzodioxin promotes the reaction [AHR protein binds to RUNX2 gene] (PMID 20819909)
- Tetrachlorodibenzodioxin promotes the reaction [AHR protein binds to RUNX3 gene] (PMID 20819909)
- Tetrachlorodibenzodioxin promotes the reaction [AHR protein binds to RUSC2 promoter] (PMID 19654925)
- Tetrachlorodibenzodioxin promotes the reaction [AHR protein binds to S100A4 promoter] (PMID 19654925)
- Tetrachlorodibenzodioxin promotes the reaction [AHR protein binds to S100B promoter] (PMID 19654925)
- Tetrachlorodibenzodioxin promotes the reaction [AHR protein binds to SAC3D1 promoter] (PMID 19654925)
- Tetrachlorodibenzodioxin promotes the reaction [AHR protein binds to SAMD5 promoter] (PMID 19654925)
- Tetrachlorodibenzodioxin promotes the reaction [AHR protein binds to SAMD8 gene] (PMID 28213091)
- Tetrachlorodibenzodioxin promotes the reaction [AHR protein binds to SCARB1 gene] (PMID 28213091)
- Tetrachlorodibenzodioxin promotes the reaction [AHR protein binds to SCD1 gene] (PMID 28213091)
- Tetrachlorodibenzodioxin promotes the reaction [AHR protein binds to SDCCAG8 promoter] (PMID 19654925)
- Tetrachlorodibenzodioxin promotes the reaction [AHR protein binds to SDR42E1 gene] (PMID 28213091)
- Tetrachlorodibenzodioxin promotes the reaction [AHR protein binds to SELENBP2 gene] (PMID 28213091)
- Tetrachlorodibenzodioxin promotes the reaction [AHR protein binds to SELENOI gene] (PMID 28213091)
- Tetrachlorodibenzodioxin promotes the reaction [AHR protein binds to SELENOI promoter] (PMID 19654925)
- Tetrachlorodibenzodioxin promotes the reaction [AHR protein binds to SELPLG promoter] (PMID 19654925)
- Tetrachlorodibenzodioxin promotes the reaction [AHR protein binds to SEMA3B promoter] (PMID 19654925)
- Tetrachlorodibenzodioxin promotes the reaction [AHR protein binds to SEMA4D promoter] (PMID 19654925)
- Tetrachlorodibenzodioxin promotes the reaction [AHR protein binds to SEMA5B promoter] (PMID 19654925)
- Tetrachlorodibenzodioxin promotes the reaction [AHR protein binds to SEPTIN9 gene] (PMID 20819909)
- Tetrachlorodibenzodioxin promotes the reaction [[AHR protein binds to SERPINE1 enhancer] which results in increased expression of SERPINE1 mRNA] (PMID 22113079)
- Tetrachlorodibenzodioxin promotes the reaction [AHR protein binds to SERPINE1 promoter] (PMID 21889950)
- Tetrachlorodibenzodioxin promotes the reaction [AHR protein binds to SESN2 promoter] (PMID 19654925)
- Tetrachlorodibenzodioxin promotes the reaction [AHR protein binds to SESTD1 promoter] (PMID 19654925)
- Tetrachlorodibenzodioxin promotes the reaction [AHR protein binds to SETD7 promoter] (PMID 19654925)
- Tetrachlorodibenzodioxin promotes the reaction [AHR protein binds to SF3A1 promoter] (PMID 19654925)
- Tetrachlorodibenzodioxin promotes the reaction [AHR protein binds to SFXN1 gene] (PMID 21762485)
- Tetrachlorodibenzodioxin promotes the reaction [AHR protein binds to SFXN2 gene] (PMID 28213091)
- Tetrachlorodibenzodioxin promotes the reaction [AHR protein binds to SHROOM3 promoter] (PMID 19654925)
- Tetrachlorodibenzodioxin promotes the reaction [AHR protein binds to SIGMAR1 gene] (PMID 28213091)
- Tetrachlorodibenzodioxin promotes the reaction [AHR protein binds to SIK3 promoter] (PMID 19654925)
- Tetrachlorodibenzodioxin promotes the reaction [AHR protein binds to SIRT7 promoter] (PMID 19654925)
- Tetrachlorodibenzodioxin promotes the reaction [AHR protein binds to SIX1 promoter] (PMID 19654925)
- Tetrachlorodibenzodioxin promotes the reaction [AHR protein binds to SLC11A1 gene] (PMID 28213091)
- Tetrachlorodibenzodioxin promotes the reaction [AHR protein binds to SLC13A2 gene] (PMID 28213091)
- Tetrachlorodibenzodioxin promotes the reaction [AHR protein binds to SLC13A3 promoter] (PMID 19654925)
- Tetrachlorodibenzodioxin promotes the reaction [AHR protein binds to SLC15A4 gene] (PMID 28213091)
- Tetrachlorodibenzodioxin promotes the reaction [AHR protein binds to SLC16A10 gene] (PMID 28213091)
- Tetrachlorodibenzodioxin promotes the reaction [AHR protein binds to SLC16A7 gene] (PMID 28213091)
- Tetrachlorodibenzodioxin promotes the reaction [AHR protein binds to SLC1A2 gene] (PMID 28213091)
- Tetrachlorodibenzodioxin promotes the reaction [AHR protein binds to SLC25A28 gene] (PMID 28213091)
- Tetrachlorodibenzodioxin promotes the reaction [AHR protein binds to SLC25A39 gene] (PMID 28213091)
- Tetrachlorodibenzodioxin promotes the reaction [AHR protein binds to SLC25A3 promoter] (PMID 19654925)
- Tetrachlorodibenzodioxin promotes the reaction [AHR protein binds to SLC2A13 gene] (PMID 28213091)
- Tetrachlorodibenzodioxin promotes the reaction [AHR protein binds to SLC2A4 promoter] (PMID 19654925)
- Tetrachlorodibenzodioxin promotes the reaction [AHR protein binds to SLC30A10 gene] (PMID 28213091)
- Tetrachlorodibenzodioxin promotes the reaction [AHR protein binds to SLC30A9 promoter] (PMID 19654925)
- Tetrachlorodibenzodioxin promotes the reaction [AHR protein binds to SLC35C1 promoter] (PMID 19654925)
- Tetrachlorodibenzodioxin promotes the reaction [AHR protein binds to SLC35D1 gene] (PMID 21762485)
- Tetrachlorodibenzodioxin promotes the reaction [AHR protein binds to SLC35D1 promoter] (PMID 19654925)
- Tetrachlorodibenzodioxin promotes the reaction [AHR protein binds to SLC38A4 promoter] (PMID 19654925)
- Tetrachlorodibenzodioxin promotes the reaction [AHR protein binds to SLC39A14 gene] (PMID 28213091)
- Tetrachlorodibenzodioxin promotes the reaction [AHR protein binds to SLC39A7 promoter] (PMID 19654925)
- Tetrachlorodibenzodioxin promotes the reaction [AHR protein binds to SLC41A2 gene] (PMID 28213091)
- Tetrachlorodibenzodioxin promotes the reaction [AHR protein binds to SLC44A2 promoter] (PMID 19654925)
- Tetrachlorodibenzodioxin promotes the reaction [AHR protein binds to SLC46A1 gene] (PMID 28213091)
- Tetrachlorodibenzodioxin promotes the reaction [AHR protein binds to SLC49A4 promoter] (PMID 19654925)
- Tetrachlorodibenzodioxin promotes the reaction [AHR protein binds to SLC5A4A promoter] (PMID 19654925)
- Tetrachlorodibenzodioxin promotes the reaction [AHR protein binds to SLC9A6 promoter] (PMID 19654925)
- Tetrachlorodibenzodioxin promotes the reaction [AHR protein binds to SLFN1 gene] (PMID 20819909)
- Tetrachlorodibenzodioxin promotes the reaction [AHR protein binds to SLFN8 promoter] (PMID 19654925)
- Tetrachlorodibenzodioxin promotes the reaction [AHR protein binds to SLTM promoter] (PMID 19654925)
- Tetrachlorodibenzodioxin promotes the reaction [AHR protein binds to SMAD6 promoter] (PMID 19654925)
- Tetrachlorodibenzodioxin promotes the reaction [AHR protein binds to SMC1A promoter] (PMID 19654925)
- Tetrachlorodibenzodioxin promotes the reaction [AHR protein binds to SMC3 promoter] (PMID 19654925)
- Tetrachlorodibenzodioxin promotes the reaction [AHR protein binds to SMC4 promoter] (PMID 19654925)
- Tetrachlorodibenzodioxin promotes the reaction [AHR protein binds to SMGC promoter] (PMID 19654925)
- Tetrachlorodibenzodioxin promotes the reaction [AHR protein binds to SNRPA promoter] (PMID 19654925)
- Tetrachlorodibenzodioxin promotes the reaction [AHR protein binds to SNTG2 promoter] (PMID 19654925)
- Tetrachlorodibenzodioxin promotes the reaction [AHR protein binds to SNU13 promoter] (PMID 19654925)
- Tetrachlorodibenzodioxin promotes the reaction [AHR protein binds to SNURF promoter] (PMID 19654925)
- Tetrachlorodibenzodioxin promotes the reaction [AHR protein binds to SOCS3 gene] (PMID 20819909)
- Tetrachlorodibenzodioxin promotes the reaction [AHR protein binds to SOCS5 promoter] (PMID 19654925)
- Tetrachlorodibenzodioxin promotes the reaction [AHR protein binds to SOD1 gene] (PMID 28213091)
- Tetrachlorodibenzodioxin promotes the reaction [AHR protein binds to SOD2 gene] (PMID 28213091)
- Tetrachlorodibenzodioxin promotes the reaction [AHR protein binds to SOHLH1 promoter] (PMID 19654925)
- Tetrachlorodibenzodioxin promotes the reaction [AHR protein binds to SOWAHB promoter] (PMID 19654925)
- Tetrachlorodibenzodioxin promotes the reaction [AHR protein binds to SOX4 promoter] (PMID 19654925)
- Tetrachlorodibenzodioxin promotes the reaction [AHR protein binds to SOX9 promoter] (PMID 19654925)
- Tetrachlorodibenzodioxin promotes the reaction [AHR protein binds to SP9 promoter] (PMID 19654925)
- Tetrachlorodibenzodioxin promotes the reaction [AHR protein binds to SPACA4 promoter] (PMID 19654925)
- Tetrachlorodibenzodioxin promotes the reaction [AHR protein binds to SPATA6 promoter] (PMID 19654925)
- Tetrachlorodibenzodioxin promotes the reaction [AHR protein binds to SPATS2L promoter] (PMID 19654925)
- Tetrachlorodibenzodioxin promotes the reaction [AHR protein binds to SPDEF promoter] (PMID 19654925)
- Tetrachlorodibenzodioxin promotes the reaction [AHR protein binds to SPEF1 promoter] (PMID 19654925)
- Tetrachlorodibenzodioxin promotes the reaction [AHR protein binds to SPIN promoter] (PMID 19654925)
- Tetrachlorodibenzodioxin promotes the reaction [AHR protein binds to SPINT1 gene] (PMID 20819909)
- Tetrachlorodibenzodioxin promotes the reaction [AHR protein binds to SPOP promoter] (PMID 19654925)
- Tetrachlorodibenzodioxin promotes the reaction [AHR protein binds to SPRN promoter] (PMID 19654925)
- Tetrachlorodibenzodioxin promotes the reaction [AHR protein binds to SPRY2 promoter] (PMID 19654925)
- Tetrachlorodibenzodioxin promotes the reaction [AHR protein binds to SPSB1 promoter] (PMID 19654925)
- Tetrachlorodibenzodioxin promotes the reaction [AHR protein binds to SRD5A2 gene] (PMID 28213091)
- Tetrachlorodibenzodioxin promotes the reaction [AHR protein binds to SREK1IP1 promoter] (PMID 19654925)
- Tetrachlorodibenzodioxin promotes the reaction [AHR protein binds to SRM promoter] (PMID 19654925)
- Tetrachlorodibenzodioxin promotes the reaction [AHR protein binds to SRPX2 promoter] (PMID 19654925)
- Tetrachlorodibenzodioxin promotes the reaction [AHR protein binds to SRSF10 promoter] (PMID 19654925)
- Tetrachlorodibenzodioxin promotes the reaction [AHR protein binds to SRSF11 promoter] (PMID 19654925)
- Tetrachlorodibenzodioxin promotes the reaction [AHR protein binds to ST18 promoter] (PMID 19654925)
- Tetrachlorodibenzodioxin promotes the reaction [AHR protein binds to ST6GALNAC6 gene] (PMID 28213091)
- Tetrachlorodibenzodioxin promotes the reaction [AHR protein binds to STARD5 gene] (PMID 28213091)
- Tetrachlorodibenzodioxin promotes the reaction [AHR protein binds to STK11IP promoter] (PMID 19654925)
- Tetrachlorodibenzodioxin promotes the reaction [AHR protein binds to STK19 promoter] (PMID 19654925)
- Tetrachlorodibenzodioxin promotes the reaction [AHR protein binds to STK32A promoter] (PMID 19654925)
- Tetrachlorodibenzodioxin promotes the reaction [AHR protein binds to STOM promoter] (PMID 19654925)
- Tetrachlorodibenzodioxin promotes the reaction [AHR protein binds to STRN promoter] (PMID 19654925)
- Tetrachlorodibenzodioxin promotes the reaction [AHR protein binds to STT3A promoter] (PMID 19654925)
- Tetrachlorodibenzodioxin promotes the reaction [AHR protein binds to SULF2 gene] (PMID 28213091)
- Tetrachlorodibenzodioxin promotes the reaction [AHR protein binds to SULT1A1 gene] (PMID 28213091)
- Tetrachlorodibenzodioxin promotes the reaction [AHR protein binds to SULT1E1 gene] (PMID 28213091)
- Tetrachlorodibenzodioxin promotes the reaction [AHR protein binds to SULT2A1 gene] (PMID 28213091)
- Tetrachlorodibenzodioxin promotes the reaction [AHR protein binds to SULT5A1 gene] (PMID 28213091)
- Tetrachlorodibenzodioxin promotes the reaction [AHR protein binds to SUN5 promoter] (PMID 19654925)
- Tetrachlorodibenzodioxin promotes the reaction [AHR protein binds to SVOPL promoter] (PMID 19654925)
- Tetrachlorodibenzodioxin promotes the reaction [AHR protein binds to SYN3 promoter] (PMID 19654925)
- Tetrachlorodibenzodioxin promotes the reaction [AHR protein binds to SYNJ2 gene] (PMID 20819909)
- Tetrachlorodibenzodioxin promotes the reaction [AHR protein binds to SYTL3 promoter] (PMID 19654925)
- Tetrachlorodibenzodioxin promotes the reaction [AHR protein binds to SYTL5 promoter] (PMID 19654925)
- Tetrachlorodibenzodioxin promotes the reaction [AHR protein binds to TAF1D promoter] (PMID 19654925)
- Tetrachlorodibenzodioxin promotes the reaction [AHR protein binds to TAF7L promoter] (PMID 19654925)
- Tetrachlorodibenzodioxin promotes the reaction [AHR protein binds to TANGO6 promoter] (PMID 19654925)
- Tetrachlorodibenzodioxin promotes the reaction [AHR protein binds to TAS2R134 promoter] (PMID 19654925)
- Tetrachlorodibenzodioxin promotes the reaction [AHR protein binds to TBC1D16 gene] (PMID 21762485)
- Tetrachlorodibenzodioxin promotes the reaction [AHR protein binds to TBXAS1 gene] (PMID 28213091)
- Tetrachlorodibenzodioxin promotes the reaction [AHR protein binds to TCF25 promoter] (PMID 19654925)
- Tetrachlorodibenzodioxin promotes the reaction [AHR protein binds to TDO2 gene] (PMID 28213091)
- Tetrachlorodibenzodioxin promotes the reaction [AHR protein binds to TDRD1 promoter] (PMID 19654925)
- Tetrachlorodibenzodioxin promotes the reaction [AHR protein binds to TDRD7 gene] (PMID 20819909)
- Tetrachlorodibenzodioxin promotes the reaction [AHR protein binds to TEKT2 promoter] (PMID 19654925)
- Tetrachlorodibenzodioxin promotes the reaction [AHR protein binds to TERA promoter] (PMID 19654925)
- Tetrachlorodibenzodioxin promotes the reaction [AHR protein binds to TESK1 promoter] (PMID 19654925)
- Tetrachlorodibenzodioxin promotes the reaction [AHR protein binds to TIE1 promoter] (PMID 19654925)
- Tetrachlorodibenzodioxin promotes the reaction [AHR protein binds to TIMELESS promoter] (PMID 19654925)
- Tetrachlorodibenzodioxin promotes the reaction [AHR protein binds to TIPARP gene] (PMID 20819909, 21762485)
- Tetrachlorodibenzodioxin promotes the reaction [AHR protein binds to TIPARP promoter] (PMID 21889950)
- Tetrachlorodibenzodioxin promotes the reaction [AHR protein binds to TLCD2 promoter] (PMID 19654925)
- Tetrachlorodibenzodioxin promotes the reaction [AHR protein binds to TLE3 promoter] (PMID 19654925)
- Tetrachlorodibenzodioxin promotes the reaction [AHR protein binds to TM7SF2 gene] (PMID 28213091)
- Tetrachlorodibenzodioxin promotes the reaction [AHR protein binds to TM9SF1 promoter] (PMID 19654925)
- Tetrachlorodibenzodioxin promotes the reaction [AHR protein binds to TMC6 promoter] (PMID 19654925)
- Tetrachlorodibenzodioxin promotes the reaction [AHR protein binds to TMC8 promoter] (PMID 19654925)
- Tetrachlorodibenzodioxin promotes the reaction [AHR protein binds to TMEM14C gene] (PMID 28213091)
- Tetrachlorodibenzodioxin promotes the reaction [AHR protein binds to TMEM161A promoter] (PMID 19654925)
- Tetrachlorodibenzodioxin promotes the reaction [AHR protein binds to TMEM179 promoter] (PMID 19654925)
- Tetrachlorodibenzodioxin promotes the reaction [AHR protein binds to TMEM255A promoter] (PMID 19654925)
- Tetrachlorodibenzodioxin promotes the reaction [AHR protein binds to TMEM50B gene] (PMID 20819909)
- Tetrachlorodibenzodioxin promotes the reaction [AHR protein binds to TMEM59L promoter] (PMID 19654925)
- Tetrachlorodibenzodioxin promotes the reaction [AHR protein binds to TMPRSS5 promoter] (PMID 19654925)
- Tetrachlorodibenzodioxin promotes the reaction [AHR protein binds to TMPRSS6 gene] (PMID 28213091)
- Tetrachlorodibenzodioxin promotes the reaction [AHR protein binds to TMTC1 promoter] (PMID 19654925)
- Tetrachlorodibenzodioxin promotes the reaction [AHR protein binds to TNFRSF18 gene] (PMID 20819909)
- Tetrachlorodibenzodioxin promotes the reaction [AHR protein binds to TNFRSF1A promoter] (PMID 19654925)
- Tetrachlorodibenzodioxin promotes the reaction [AHR protein binds to TNFRSF21 promoter] (PMID 19654925)
- Tetrachlorodibenzodioxin promotes the reaction [AHR protein binds to TNFSF12 promoter] (PMID 19654925)
- Tetrachlorodibenzodioxin promotes the reaction [AHR protein binds to TNFSF9 gene] (PMID 20819909)
- Tetrachlorodibenzodioxin promotes the reaction [AHR protein binds to TNNT3 promoter] (PMID 19654925)
- Tetrachlorodibenzodioxin promotes the reaction [AHR protein binds to TOM1L1 promoter] (PMID 19654925)
- Tetrachlorodibenzodioxin promotes the reaction [AHR protein binds to TPH1 gene] (PMID 20819909)
- Tetrachlorodibenzodioxin promotes the reaction [AHR protein binds to TPK1 promoter] (PMID 19654925)
- Tetrachlorodibenzodioxin promotes the reaction [AHR protein binds to TPPP3 promoter] (PMID 19654925)
- Tetrachlorodibenzodioxin promotes the reaction [AHR protein binds to TPTE promoter] (PMID 19654925)
- Tetrachlorodibenzodioxin promotes the reaction [AHR protein binds to TRIB2 promoter] (PMID 19654925)
- Tetrachlorodibenzodioxin promotes the reaction [AHR protein binds to TRIM16 promoter] (PMID 19654925)
- Tetrachlorodibenzodioxin promotes the reaction [AHR protein binds to TRIT1 promoter] (PMID 19654925)
- Tetrachlorodibenzodioxin promotes the reaction [AHR protein binds to TSG101 promoter] (PMID 19654925)
- Tetrachlorodibenzodioxin promotes the reaction [AHR protein binds to TSNAXIP1 promoter] (PMID 19654925)
- Tetrachlorodibenzodioxin promotes the reaction [AHR protein binds to TSPAN11 promoter] (PMID 19654925)
- Tetrachlorodibenzodioxin promotes the reaction [AHR protein binds to TSPAN2 promoter] (PMID 19654925)
- Tetrachlorodibenzodioxin promotes the reaction [AHR protein binds to TTC32 promoter] (PMID 19654925)
- Tetrachlorodibenzodioxin promotes the reaction [AHR protein binds to TTC7 gene] (PMID 28213091)
- Tetrachlorodibenzodioxin promotes the reaction [AHR protein binds to TTF1 promoter] (PMID 19654925)
- Tetrachlorodibenzodioxin promotes the reaction [AHR protein binds to UACA promoter] (PMID 19654925)
- Tetrachlorodibenzodioxin promotes the reaction [AHR protein binds to UBALD2 gene] (PMID 20819909)
- Tetrachlorodibenzodioxin promotes the reaction [AHR protein binds to UBE2L3 promoter] (PMID 28621812)
- Tetrachlorodibenzodioxin promotes the reaction [AHR protein binds to UBE2O gene] (PMID 28213091)
- Tetrachlorodibenzodioxin promotes the reaction [AHR protein binds to UBR7 promoter] (PMID 19654925)
- Tetrachlorodibenzodioxin promotes the reaction [AHR protein binds to UBTF gene] (PMID 20819909)
- Tetrachlorodibenzodioxin promotes the reaction [AHR protein binds to UGCG gene] (PMID 28213091)
- Tetrachlorodibenzodioxin promotes the reaction [AHR protein binds to UPB1 gene] (PMID 20819909)
- Tetrachlorodibenzodioxin promotes the reaction [AHR protein binds to UQCR11 promoter] (PMID 19654925)
- Tetrachlorodibenzodioxin promotes the reaction [AHR protein binds to UROS gene] (PMID 28213091)
- Tetrachlorodibenzodioxin promotes the reaction [AHR protein binds to USP2 promoter] (PMID 19654925)
- Tetrachlorodibenzodioxin promotes the reaction [AHR protein binds to USP30 promoter] (PMID 19654925)
- Tetrachlorodibenzodioxin promotes the reaction [AHR protein binds to USP54 promoter] (PMID 19654925)
- Tetrachlorodibenzodioxin promotes the reaction [AHR protein binds to UTP11 promoter] (PMID 19654925)
- Tetrachlorodibenzodioxin promotes the reaction [AHR protein binds to VDR promoter] (PMID 19654925)
- Tetrachlorodibenzodioxin promotes the reaction [AHR protein binds to VGLL1 promoter] (PMID 19654925)
- Tetrachlorodibenzodioxin promotes the reaction [AHR protein binds to VLDLR gene] (PMID 28213091)
- Tetrachlorodibenzodioxin promotes the reaction [AHR protein binds to VMN1R67 promoter] (PMID 19654925)
- Tetrachlorodibenzodioxin promotes the reaction [AHR protein binds to VMN1R-PS103 promoter] (PMID 19654925)
- Tetrachlorodibenzodioxin promotes the reaction [AHR protein binds to VMN2R-PS11 promoter] (PMID 19654925)
- Tetrachlorodibenzodioxin promotes the reaction [AHR protein binds to VPS29 promoter] (PMID 19654925)
- Tetrachlorodibenzodioxin promotes the reaction [AHR protein binds to VPS72 promoter] (PMID 19654925)
- Tetrachlorodibenzodioxin promotes the reaction [AHR protein binds to VTN promoter] (PMID 19654925)
- Tetrachlorodibenzodioxin promotes the reaction [AHR protein binds to WDHD1 promoter] (PMID 19654925)
- Tetrachlorodibenzodioxin promotes the reaction [AHR protein binds to WDR37 promoter] (PMID 19654925)
- Tetrachlorodibenzodioxin promotes the reaction [AHR protein binds to WDR47 promoter] (PMID 19654925)
- Tetrachlorodibenzodioxin promotes the reaction [AHR protein binds to WEE1 promoter] (PMID 19654925)
- Tetrachlorodibenzodioxin promotes the reaction [AHR protein binds to WHRN promoter] (PMID 19654925)
- Tetrachlorodibenzodioxin promotes the reaction [AHR protein binds to WIPF3 gene] (PMID 21762485)
- Tetrachlorodibenzodioxin promotes the reaction [AHR protein binds to WIZ promoter] (PMID 19654925)
- Tetrachlorodibenzodioxin promotes the reaction [AHR protein binds to WNT10B promoter] (PMID 19654925)
- Tetrachlorodibenzodioxin promotes the reaction [AHR protein binds to WNT2 promoter] (PMID 19654925)
- Tetrachlorodibenzodioxin promotes the reaction [AHR protein binds to WNT3 promoter] (PMID 19654925)
- Tetrachlorodibenzodioxin promotes the reaction [AHR protein binds to XBP1 gene] (PMID 20819909)
- Tetrachlorodibenzodioxin promotes the reaction [AHR protein binds to XCR1 promoter] (PMID 19654925)
- Tetrachlorodibenzodioxin promotes the reaction [AHR protein binds to XRCC4 promoter] (PMID 19654925)
- Tetrachlorodibenzodioxin promotes the reaction [AHR protein binds to ZAN promoter] (PMID 19654925)
- Tetrachlorodibenzodioxin promotes the reaction [AHR protein binds to ZBTB18 promoter] (PMID 19654925)
- Tetrachlorodibenzodioxin promotes the reaction [AHR protein binds to ZBTB26 promoter] (PMID 19654925)
- Tetrachlorodibenzodioxin promotes the reaction [AHR protein binds to ZC2HC1C promoter] (PMID 19654925)
- Tetrachlorodibenzodioxin promotes the reaction [AHR protein binds to ZCCHC10 promoter] (PMID 19654925)
- Tetrachlorodibenzodioxin promotes the reaction [AHR protein binds to ZDHHC14 gene] (PMID 20819909)
- Tetrachlorodibenzodioxin promotes the reaction [AHR protein binds to ZDHHC4 promoter] (PMID 19654925)
- Tetrachlorodibenzodioxin promotes the reaction [AHR protein binds to ZFP28 gene] (PMID 20819909)
- Tetrachlorodibenzodioxin promotes the reaction [AHR protein binds to ZFP317 promoter] (PMID 19654925)
- Tetrachlorodibenzodioxin promotes the reaction [AHR protein binds to ZFP418 promoter] (PMID 19654925)
- Tetrachlorodibenzodioxin promotes the reaction [AHR protein binds to ZFP46 promoter] (PMID 19654925)
- Tetrachlorodibenzodioxin promotes the reaction [AHR protein binds to ZFP607A promoter] (PMID 19654925)
- Tetrachlorodibenzodioxin promotes the reaction [AHR protein binds to ZFP608 promoter] (PMID 19654925)
- Tetrachlorodibenzodioxin promotes the reaction [AHR protein binds to ZFP609 promoter] (PMID 19654925)
- Tetrachlorodibenzodioxin promotes the reaction [AHR protein binds to ZFP668 promoter] (PMID 19654925)
- Tetrachlorodibenzodioxin promotes the reaction [AHR protein binds to ZFP747 promoter] (PMID 19654925)
- Tetrachlorodibenzodioxin promotes the reaction [AHR protein binds to ZFP787 promoter] (PMID 19654925)
- Tetrachlorodibenzodioxin promotes the reaction [AHR protein binds to ZFP7 promoter] (PMID 19654925)
- Tetrachlorodibenzodioxin promotes the reaction [AHR protein binds to ZIC2 promoter] (PMID 19654925)
- Tetrachlorodibenzodioxin promotes the reaction [[AHR protein co-treated with ARNT protein] binds to CYP1A1 enhancer] (PMID 7791778)
- Tetrachlorodibenzodioxin promotes the reaction [AHR protein modified form binds to ARNT protein modified form] (PMID 20450880)
- Tetrachlorodibenzodioxin promotes the reaction [AHR protein results in increased activity of CYP1A1 protein] (PMID 23997114)
- Tetrachlorodibenzodioxin promotes the reaction [AHR protein results in increased expression of CRYAB mRNA] (PMID 21494593)
- Tetrachlorodibenzodioxin promotes the reaction [AHR protein results in increased expression of CYP1A1 mRNA] (PMID 12139968, 19782052)
- Tetrachlorodibenzodioxin promotes the reaction [AHR protein results in increased expression of CYP1B1 mRNA] (PMID 19782052)
- Tetrachlorodibenzodioxin promotes the reaction [AHR protein results in increased expression of PTGS2 mRNA] (PMID 19782052)
- Tetrachlorodibenzodioxin promotes the reaction [AHR results in increased expression of CYP1A1 mRNA] (PMID 20817071)
- Tetrachlorodibenzodioxin promotes the reaction [CHUK protein binds to AHR protein binds to ARNT protein] (PMID 24519526)
- Tetrachlorodibenzodioxin promotes the reaction [CSK protein binds to AHR protein] (PMID 9664232)
- Tetrachlorodibenzodioxin results in increased activity of [AHR protein binds to ARNT protein] (PMID 12644593)
- Tetrachlorodibenzodioxin results in increased activity of [AHR protein co-treated with ARNT protein] (PMID 10581206, 10692565, 17880909)
- Tetrachlorodibenzodioxin results in increased activity of [AHR protein modified form co-treated with ARNT protein modified form] (PMID 20450880)
- [Tetrachlorodibenzodioxin results in increased activity of AHR protein] which affects the expression of CD44 mRNA (PMID 15135321)
- [Tetrachlorodibenzodioxin results in increased activity of AHR protein] which affects the expression of CD44 protein (PMID 15135321)
- [Tetrachlorodibenzodioxin results in increased activity of AHR protein] which results in decreased expression of JUP mRNA (PMID 23690540)
- [Tetrachlorodibenzodioxin results in increased activity of AHR protein] which results in decreased susceptibility to Trinitrobenzenesulfonic Acid (PMID 21131560)
- [Tetrachlorodibenzodioxin results in increased activity of AHR protein] which results in increased expression of ALDH7A1 mRNA (PMID 22496397)
- [Tetrachlorodibenzodioxin results in increased activity of AHR protein] which results in increased expression of CD44 mRNA alternative form (PMID 15135321)
- [Tetrachlorodibenzodioxin results in increased activity of AHR protein] which results in increased expression of CD44 protein alternative form (PMID 15135321)
- [Tetrachlorodibenzodioxin results in increased activity of AHR protein] which results in increased expression of CYP1A1 mRNA (PMID 11883943, 12738279, 21498875)
- [Tetrachlorodibenzodioxin results in increased activity of AHR protein] which results in increased expression of CYP1A1 protein (PMID 28134025)
- [Tetrachlorodibenzodioxin results in increased activity of AHR protein] which results in increased expression of CYP1A2 mRNA (PMID 22496397)
- [Tetrachlorodibenzodioxin results in increased activity of AHR protein] which results in increased expression of EREG mRNA (PMID 16192470)
- [Tetrachlorodibenzodioxin results in increased activity of AHR protein] which results in increased expression of GSTM3 mRNA (PMID 22496397)
- [Tetrachlorodibenzodioxin results in increased activity of AHR protein] which results in increased expression of NQO1 mRNA (PMID 22496397)
- [Tetrachlorodibenzodioxin results in increased activity of AHR protein] which results in increased expression of SULT5A1 mRNA (PMID 22496397)
- [Tetrachlorodibenzodioxin results in increased activity of AHR protein] which results in increased expression of UGT1A1 mRNA (PMID 22496397)
